Pathway figure: Sixty one active ingredients obtained in THSWD
Paper: Uncovering the protective mechanism of Taohong Siwu decoction against diabetic retinopathy via HIF-1 signaling pathway based on network analysis and experimental validation. Lei Wang, et al. BMC Complement Med Ther. 2020;20:298. PMC7542117, Fig. 2

Caption: Sixty one active ingredients obtained in THSWD. The red square represents herbs in THSWD, and the green triangle represents active ingredients of those herbs
